Ablim3 (MGI:MGI:2442582)
GO-CAM causal activity model. Organism: Mus musculus.

Annotated activities:
- Ablim3 acts causally upstream of or within cilium assembly [PMID 22684256]
- Ablim3 acts causally upstream of or within positive regulation of transcription by RNA polymerase II [PMID 17194709]
- Ablim3 acts causally upstream of or within lamellipodium assembly [PMID 22684256]
Other statements:
- Ablim3 (located in lamellipodium) [PMID 22684256]
- Ablim3 (located in stress fiber) [PMID 22684256]